dihydrocarveol dehydrogenase
Rhea reaction RHEA:32407

Enzyme classification: EC 1.1.1.296, dihydrocarveol dehydrogenase
Equation: (1R,2S,4S)-neoisodihydrocarveol + NAD(+) = (1R,4S)-isodihydrocarvone + NADH + H(+)
Left side:
- (1R,2S,4S)-neoisodihydrocarveol [(−)-neoisodihydrocarveol]: CHEBI:153; formula C10H18O, charge 0; SMILES C=C(C)[C@H]1CC[C@@H](C)[C@@H](O)C1
- NAD(+) [NAD(1−)]: CHEBI:57540; formula C21H26N7O14P2, charge -1; SMILES NC(=O)c1ccc[n+]([C@@H]2O[C@H](COP(=O)([O-])OP(=O)([O-])OC[C@H]3O[C@@H](n4cnc5c(N)ncnc54)[C@H](O)[C@@H]3O)[C@@H](O)[C@H]2O)c1
Right side:
- (1R,4S)-isodihydrocarvone [(−)-isodihydrocarvone]: CHEBI:155; formula C10H16O, charge 0; SMILES C=C(C)[C@H]1CC[C@@H](C)C(=O)C1
- NADH [NADH(2−)]: CHEBI:57945; formula C21H27N7O14P2, charge -2; SMILES NC(=O)C1=CN([C@@H]2O[C@H](COP(=O)([O-])OP(=O)([O-])OC[C@H]3O[C@@H](n4cnc5c(N)ncnc54)[C@H](O)[C@@H]3O)[C@@H](O)[C@H]2O)C=CC1
- H(+) [hydron]: CHEBI:15378; formula H, charge 1; SMILES [H+]
Reaction SMILES (left to right): C=C(C)[C@H]1CC[C@@H](C)[C@@H](O)C1.NC(=O)C1=CC=C[N+]([C@@H]2O[C@H](COP(=O)([O-])OP(=O)([O-])OC[C@H]3O[C@@H](N4C=NC5=C4N=CN=C5N)[C@H](O)[C@@H]3O)[C@@H](O)[C@H]2O)=C1>>C=C(C)[C@H]1CC[C@@H](C)C(=O)C1.NC(=O)C1=CN([C@@H]2O[C@H](COP(=O)([O-])OP(=O)([O-])OC[C@H]3O[C@@H](N4C=NC5=C4N=CN=C5N)[C@H](O)[C@@H]3O)[C@@H](O)[C@H]2O)C=CC1.[H+]
Status: approved, chemically balanced.
Cross-references: MetaCyc RXN-9425
Specific form of: dihydrocarveol + NAD(+) = dihydrocarvone + NADH + H(+) (RHEA:32387)

Literature: PMID:10832640
